Pathway: glycerolipid metabolism
Organism: Pongo abelii (Sumatran orangutan) (Pongo pygmaeus abelii)

Class: Lipid metabolism

Member: Acylglycerol kinase, mitochondrial, gene AGK, UniProt Q5RED7, EC 2.7.1.107, 2.7.1.138, 2.7.1.94
  a monoacylglycerol + ATP => a monoacyl-sn-glycero-3-phosphate + ADP + H(+) [RHEA:19293]
  a 1,2-diacyl-sn-glycerol + ATP => a 1,2-diacyl-sn-glycero-3-phosphate + ADP + H(+) [RHEA:10272]
  an N-acylsphing-4-enine + ATP => an N-acylsphing-4-enine 1-phosphate + ADP + H(+) [RHEA:17929]
  1-(9Z-octadecenoyl)-sn-glycerol + ATP => 1-(9Z-octadecenoyl)-sn-glycero-3-phosphate + ADP + H(+) [RHEA:41079]
  1,2-di-(9Z-octadecenoyl)-sn-glycerol + ATP => 1,2-di-(9Z-octadecenoyl)-sn-glycero-3-phosphate + ADP + H(+) [RHEA:40327]
  a 1-acyl-sn-glycerol + ATP => a 1-acyl-sn-glycero-3-phosphate + ADP + H(+) [RHEA:33747]
  1-hexadecanoyl-sn-glycerol + ATP => 1-hexadecanoyl-sn-glycero-3-phosphate + ADP + H(+) [RHEA:43308]
  a 2-acylglycerol + ATP => a 2-acyl-sn-glycerol 3-phosphate + ADP + H(+) [RHEA:39847]
  2-(5Z,8Z,11Z,14Z-eicosatetraenoyl)-glycerol + ATP => 2-(5Z,8Z,11Z,14Z-eicosatetraenoyl)-sn-glycero-3-phosphate + ADP + H(+) [RHEA:43316]
  1-(5Z,8Z,11Z,14Z-eicosatetraenoyl)-sn-glycerol + ATP => 1-(5Z,8Z,11Z,14Z-eicosatetraenoyl)-sn-glycero-3-phosphate + ADP + H(+) [RHEA:43328]
  N-(hexanoyl)sphing-4-enine + ATP => N-hexanoylsphing-4-enine 1-phosphate + ADP + H(+) [RHEA:43312]
  Cofactors: Mg(2+)
  Location: Mitochondrion inner membrane; Peripheral membrane protein. Mitochondrion intermembrane space
  Evidence for the pathway: by similarity
